Organism: Homo sapiens

Regulation collected from pathway and interaction resources:
PPARA (Peroxisome proliferator-activated receptor alpha) activates [this gene product] [SPIKE; PMID 20813756]
TNNI3K (Serine/threonine-protein kinase TNNI3K) acts on [this gene product] [HPRD, PhosphoPoint, SPIKE; PMID 12721663]
Signalling regulators without a cited paper, each activates [this gene product]: PPARD, RXRA, RXRB, RXRG [Wang]
PPARA (Peroxisome proliferator-activated receptor alpha) induces transcription of [this gene product] [ExTRI, NTNU.Curated, RegNetwork, TFactS, TRED, DoRothEA confidence A; PMID 15833283, 16936205]
PPARG (Peroxisome proliferator-activated receptor gamma) induces transcription of [this gene product] [ExTRI, NTNU.Curated; PMID 20950277]
hsa-miR-1-3p targets the mRNA of [this gene product] [miRTarBase; PMID 23141496]
Binding partners, no direction known: NUP62 [HuRI, IntAct; PMID 21516116, 25416956, 32296183]; VPS28 [HPRD, SPIKE; PMID 16169070]

Intercellular roles and location: extracellular, intracellular, intracellular intercellular related, receptor

Target: FABP3
Identifier: P05413
Protein name: Fatty acid-binding protein, heart